EC 1.14.14.100: dihydrosanguinarine 10-monooxygenase (BRENDA)
Reaction: Dihydrosanguinarine + [reduced NADPH-hemoprotein reductase] + O2 = 10-Hydroxydihydrosanguinarine + [oxidized NADPH-hemoprotein reductase] + H2O
Class: Oxidoreductases > Acting on paired donors, with incorporation or reduction of molecular oxygen > With reduced flavin or flavoprotein as one donor, and incorporation of one atom of oxygen into the other donor
Synonyms: Dihydrosanguinarine 10-hydroxylase, Oxygenase, dihydrosanguinarine 10-mono
KEGG pathways: Biosynthesis of secondary metabolites; Isoquinoline alkaloid biosynthesis
MetaCyc pathways: sanguinarine and macarpine biosynthesis

De-Eknamkul, W.; Tanahashi, T.; Zenk, M.H. Enzymic 10-hydroxylation and 10-O-methylation of dihydrosanguinarine in dihydrochelirubine formation by Eschscholtzia (1992), Phytochemistry, 31, 2713-2717.
Organisms: Eschscholzia californica
Substrates and products: dihydrosanguinarine + [reduced NADPH-hemoprotein reductase] + O2 -> 10-hydroxydihydrosanguinarine + [oxidized NADPH-hemoprotein reductase] + H2O
Cofactors: cytochrome P450 (dependent on)
Inhibitors (-): Ancymidol; CO (strong inhibition in the dark, effect is partly reversible by illumination); cytochrome c; ketoconazole
Localisation: microsome (associated with)
Source tissue: cell suspension culture